Left side:
- a beta-D-Gal-(1->3)-beta-D-GlcNAc-(1->3)-beta-D-Gal-(1->4)-beta-D-Glc-(1<->1')-Cer(d18:1(4E)) [β-D-Gal-(1→3)-β-D-GlcNAc-(1→3)-β-D-Gal-(1→4)-β-D-Glc-(1↔1')-Cer]: CHEBI:17292; formula C45H79N2O23R, charge 0; SMILES *C(=O)N[C@@H](CO[C@@H]1O[C@H](CO)[C@@H](O[C@@H]2O[C@H](CO)[C@H](O)[C@H](O[C@@H]3O[C@H](CO)[C@@H](O)[C@H](O[C@@H]4O[C@H](CO)[C@H](O)[C@H](O)[C@H]4O)[C@H]3NC(C)=O)[C@H]2O)[C@H](O)[C@H]1O)[C@H](O)/C=C/CCCCCCCCCCCCC
- GDP-beta-L-fucose [GDP-β-L-fucose(2−)]: CHEBI:57273; formula C16H23N5O15P2, charge -2; SMILES C[C@@H]1O[C@H](OP(=O)([O-])OP(=O)([O-])OC[C@H]2O[C@@H](n3cnc4c(=O)[nH]c(N)nc43)[C@H](O)[C@@H]2O)[C@@H](O)[C@H](O)[C@@H]1O
Right side:
- a III(4)-a-Fuc-Lc4Cer(d18:1(4E)) [β-D-Gal-(1→3)-[α-L-Fuc-(1→4)]-β-D-GlcNAc-(1→3)-β-D-Gal-(1→4)-β-D-Glc-(1↔1')-Cer]: CHEBI:90292; formula C51H89N2O27R, charge 0; SMILES *C(=O)N[C@@H](CO[C@@H]1O[C@H](CO)[C@@H](O[C@@H]2O[C@H](CO)[C@H](O)[C@H](O[C@@H]3O[C@H](CO)[C@@H](O[C@@H]4O[C@@H](C)[C@@H](O)[C@@H](O)[C@@H]4O)[C@H](O[C@@H]4O[C@H](CO)[C@H](O)[C@H](O)[C@H]4O)[C@H]3NC(C)=O)[C@H]2O)[C@H](O)[C@H]1O)[C@H](O)/C=C/CCCCCCCCCCCCC
- GDP [GDP(3−)]: CHEBI:58189; formula C10H12N5O11P2, charge -3; SMILES Nc1nc2c(ncn2[C@@H]2O[C@H](COP(=O)([O-])OP(=O)([O-])[O-])[C@@H](O)[C@H]2O)c(=O)[nH]1
- H(+) [hydron]: CHEBI:15378; formula H, charge 1; SMILES [H+]
Reaction SMILES (left to right): *C(=O)N[C@@H](CO[C@@H]1O[C@H](CO)[C@@H](O[C@@H]2O[C@H](CO)[C@H](O)[C@H](O[C@@H]3O[C@H](CO)[C@@H](O)[C@H](O[C@@H]4O[C@H](CO)[C@H](O)[C@H](O)[C@H]4O)[C@H]3NC(C)=O)[C@H]2O)[C@H](O)[C@H]1O)[C@H](O)/C=C/CCCCCCCCCCCCC.C[C@@H]1O[C@H](OP(=O)([O-])OP(=O)([O-])OC[C@H]2O[C@@H](N3/C=N\C4=C3N=C(N)NC4=O)[C@H](O)[C@@H]2O)[C@@H](O)[C@H](O)[C@@H]1O>>*C(=O)N[C@@H](CO[C@@H]1O[C@H](CO)[C@@H](O[C@@H]2O[C@H](CO)[C@H](O)[C@H](O[C@@H]3O[C@H](CO)[C@@H](O[C@@H]4O[C@@H](C)[C@@H](O)[C@@H](O)[C@@H]4O)[C@H](O[C@@H]4O[C@H](CO)[C@H](O)[C@H](O)[C@H]4O)[C@H]3NC(C)=O)[C@H]2O)[C@H](O)[C@H]1O)[C@H](O)/C=C/CCCCCCCCCCCCC.NC1=NC2=C(N=CN2[C@@H]2O[C@H](COP(=O)([O-])OP(=O)([O-])[O-])[C@@H](O)[C@H]2O)C(=O)N1.[H+]
Status: approved, chemically balanced.

Enzymes curated in Swiss-Prot (4 proteins, 4 organisms):
- Homo sapiens (Human): FUT3, 3-galactosyl-N-acetylglucosaminide 4-alpha-L-fucosyltransferase FUT3 (P21217; physiological direction left-to-right; experimental; PMID:7721776)
- Bos taurus (Bovine): FUT3, 3-galactosyl-N-acetylglucosaminide 4-alpha-L-fucosyltransferase FUT3 (Q11126; physiological direction left-to-right; by similarity)
- Pan troglodytes (Chimpanzee): FUT3, 3-galactosyl-N-acetylglucosaminide 4-alpha-L-fucosyltransferase FUT3 (O19058; physiological direction left-to-right; by similarity)
- Pongo pygmaeus (Bornean orangutan): FUT3, 3-galactosyl-N-acetylglucosaminide 4-alpha-L-fucosyltransferase FUT3 (Q8HYJ5; physiological direction left-to-right; by similarity)

Literature: PMID:7721776

These participants make up RHEA:48328: a beta-D-Gal-(1->3)-beta-D-GlcNAc-(1->3)-beta-D-Gal-(1->4)-beta-D-Glc-(1<->1')-Cer(d18:1(4E)) + GDP-beta-L-fucose = a III(4)-a-Fuc-Lc4Cer(d18:1(4E)) + GDP + H(+)
Gene Ontology function: GO:0017060 3-galactosyl-N-acetylglucosaminide 4-alpha-L-fucosyltransferase activity
Specific form of: Lc4Cer + GDP-beta-L-fucose = a lactoside III(4)-a-Fuc-Lc4Cer + GDP + H(+) (RHEA:48824)
